# The Alginate Export Porin (AEP) Family (TC 1.B.13)

Transporter Classification Database family. Class 1: Channels/Pores; subclass 1.B: β-Barrel Porins. Superfamily: Outer Membrane Pore-forming Protein I (OMPP-I) Superfamily. 14 transport systems.

1.B.13.1.1  Alginate export porin, AEP or AlgE (Rehm et al. 1994). A monomeric 18 stranded beta-barrel that is part of a multicomponent, two membrane, envelope-spanning complex that includes AlgK, AlgX and Alg44 (Rehman and Rehm 2013).
Example: AlgE of Pseudomonas aeruginosa [γ-Proteobacteria]
Substrates: alginic acid
Protein: algE (P18895) - Alginate production protein AlgE - Pseudomonas aeruginosa (strain ATCC 15692 / DSM 22644 / CIP 104116 / JCM 14847 / LMG 12228 / 1C / PRS 101 / PAO1) - 1 TMS - Cell outer membrane / Peripheral membrane protein
Structures: 3RBH, 4AFK, 4AZL, 4B61, 4XNK, 4XNL, 5D5D, 5IYU
PMIDs: 1743507, 10984043, 7521870

1.B.13.1.2  Porin, AlgE (AlgJ)
Example: Porin of Azotobacter vinelandii [γ-Proteobacteria]
Substrates: alginic acid
Protein: algE (Q44497) - Alginate production protein AlgE - Azotobacter vinelandii - 1 TMS - Cell outer membrane / Peripheral membrane protein

1.B.13.1.3  Putative porin
Example: Putative porin of Burkholderiales bacterium [β-Proteobacteria]
Substrates: molecule
Protein: H5WQY7 - Putative uncharacterized protein - Burkholderiales bacterium JOSHI_001

1.B.13.1.4  Putative porin
Example: Putative porin of Thermovibrio ammonificans [Aquificae]
Substrates: molecule
Protein: E8T6H5 - Sporulation domain-containing protein - Thermovibrio ammonificans (strain DSM 15698 / JCM 12110 / HB-1)

1.B.13.1.5  Putative porin
Example: Putative porin of Nitratiruptor sp. SB155-2 [ε-Proteobacteria]
Substrates: molecule
Protein: A6Q1E2 - Putative uncharacterized protein - Nitratiruptor sp. (strain SB155-2) - 1 TMS

1.B.13.1.6  Putative porin
Example: Putative porin of E. coli [γ-Proteobacterial]
Substrates: molecule
Protein: E9Z1V5 - Putative uncharacterized protein - Escherichia coli M863

1.B.13.1.7  Alginate export porin of 460 aas. May also export neutral lipids such as triacylglycerols, wax esters, and polyhydroxyalkanoates (Manilla-Pérez et al. 2010).
Example: AlgE of Alcanivorax borkumensis [Proteobacteria]
Substrates: wax ester, triglyceride, alginic acid, poly(hydroxyalkanoate)
Protein: Q0VSL2 - Outer membrane alginate export protein - Alcanivorax borkumensis (strain SK2 / ATCC 700651 / DSM 11573) - 1 TMS

1.B.13.2.1  Putative porin
Example: Putative porin of Turneriella parva [Spirochaetes]
Substrates: molecule
Protein: I4B7H4 - Uncharacterized protein - Turneriella parva (strain ATCC BAA-1111 / DSM 21527 / NCTC 11395 / H)

1.B.13.2.2  Putative porin of 536 aas
Example: Putative porin of Turneriella parva [Spirochaetes]
Substrates: molecule
Protein: I4B356 - Uncharacterized protein - Turneriella parva (strain ATCC BAA-1111 / DSM 21527 / NCTC 11395 / H) - 2 TMS

1.B.13.3.1  Putative porin
Example: Putative porin of Pedosphaera parvula [Verucomicrobia]
Substrates: molecule
Protein: B9XJ69 - Putative uncharacterized protein - Pedosphaera parvula Ellin514

1.B.13.3.2  Putative porin of 455 aas
Example: Putative porin of Flavobacterium johnsoniae [Bacteroidetes]
Substrates: molecule
Protein: FJOH_RS22105 (A5FBZ0) - Uncharacterized protein - Flavobacterium johnsoniae (strain ATCC 17061 / DSM 2064 / UW101)

1.B.13.3.3  Putative porin
Example: Putative porin of Solibacter usitatus [Acidobacteria]
Substrates: molecule
Protein: Q01UI3 - Putative uncharacterized protein - Solibacter usitatus (strain Ellin6076) - 1 TMS

1.B.13.3.4  Putative porin of 447 aas
Example: Putative porin of Brucella abortus [Proteobacteria]
Substrates: molecule
Protein: C9U574 - Predicted protein - Brucella abortus bv. 6 str. 870

1.B.13.3.5  PF13372 domain protein of 609 aas
Example: PF13372 domain protein of Leptspira interrogans [Spirochaetes]
Substrates: molecule
Protein: J4K5X9 - PF13372 domain protein - Leptospira interrogans str. FPW2026 - 1 TMS